Organism: Corynebacteriaceae
Source: RegPrecise 3
Regulator type: RNA regulatory element
Genomes: Corynebacterium efficiens YS-314 (6 genes); Corynebacterium diphtheriae NCTC 13129 (7 genes)

Regulated gene orthologs, most conserved first:
- trpE (Anthranilate synthase, aminase component (EC 4.1.3.27)): 2 of 2 genomes (CE2868, DIP2352)
- trpG (Anthranilate synthase, amidotransferase component (EC 4.1.3.27)): 2 of 2 genomes (CE2869, DIP2353)
- trpD (Anthranilate phosphoribosyltransferase (EC 2.4.2.18)): 2 of 2 genomes (CE2870, DIP2354)
- trpC (Indole-3-glycerol phosphate synthase (EC 4.1.1.48) / Phosphoribosylanthranilate isomerase (EC 5.3.1.24)): 2 of 2 genomes (CE2871, DIP2355)
- trpB (Tryptophan synthase beta chain (EC 4.2.1.20)): 2 of 2 genomes (CE2872, DIP2360)
- trpA (Tryptophan synthase alpha chain (EC 4.2.1.20)): 2 of 2 genomes (CE2873, DIP2361)

Regulog: Trp_leader - Corynebacteriaceae
Biological process: Tryptophan biosynthesis
Regulator family: RF00513
